# Nerve Degeneration
Organism: Homo sapiens
Source: DisGeNet, disease

Members (80):
- ADORA1, ADRA1B, AGTPBP1, APLP2, APOE, APP, ATP13A2, ATRN, ATXN3, BAK1, BAX, BCL2, BDNF, CASP3, CD4, CD44, CD9, CDH1, CDH2, CDK5R1, CHRNA7, CHRNB2, CNR1, CNTF, CP, CTNNB1, DDC, DDIT4, EIF2S1, EPO, EPOR, ETS2, F2, FGF2, GHRL, GRIN2D, GRM4, GRN, IFNG, IGF1, IGF2, KCNJ4, KCNJ6, LEP, LRP8, LRRK2, MAPK1, MAPK3, MPZ, NGF
- NGFR, NOS1, NTF3, NTF4, OGG1, OTC, OTX2, PANK2, PINK1, PLAT, PPARG, PRKN, PSEN1, PTPN5, SELENOP, SIRT1, SLC18A2, SLC1A1, SLC1A2, SLC6A3, SNCA, SOD1, SOD2, TGFA, TH, TNF, TSC2, VPS54, XDH, ZMAT3